# 2-furoyl-CoA dehydrogenase large subunit
KEGG ortholog K16877
Symbol: hmfA
EC: 1.3.99.8

[Reactions catalysed]
- 2-Furoyl-CoA + Acceptor + H2O <=> S-(5-Hydroxy-2-furoyl)-CoA + Reduced acceptor (R02987)

[Pathways]
- Furfural degradation (map00365)
- Metabolic pathways (map01100)
- Microbial metabolism in diverse environments (map01120)

[Functional classification]
- Enzymes > 1. Oxidoreductases > 1.3  Acting on the CH-CH group of donors > 1.3.99  With unknown physiological acceptors > 1.3.99.8  2-furoyl-CoA dehydrogenase

[Cross-references]
- GO: 0047542

[References]
- Koopman F et al. Identification and characterization of the furfural and 5-(hydroxymethyl)furfural degradation pathways of Cupriavidus basilensis HMF14. Proc Natl Acad Sci U S A 107:4919-24 (2010) PMID:20194784
